Graphical Abstract: Schematic depicting the synergism between IGF2BP1 and ETV6::RUNX1 to Drive Leukemogenesis in B-ALL
RNA binding protein IGF2BP1 synergizes with ETV6-RUNX1 to drive oncogenic signaling in B-cell Acute Lymphoblastic Leukemia. Gunjan Sharma, et al. J Exp Clin Cancer Res. 2023;42(2):231. PMC10478443, F9

Graphical Abstract: Schematic depicting the synergism between IGF2BP1 and ETV6::RUNX1 to Drive Leukemogenesis in B-ALL. IGF2BP1 is overexpressed in ETV6::RUNX1 positive B-ALL cells and it regulates the expression of multiple pro-oncogenic signaling pathways, especially the TNFα/NFκB and PI3K-Akt pathways, by binding and stabilizing its target transcripts. IGF2BP1 also binds and stabilizes the ETV6::RUNX1 fusion transcript, forming a positive feedback loop. Co-expression of ETV6::RUNX1 and IGF2BP1 in murine bone marrow led to clonal expansion of immature progenitors and bone marrow hypercellularity. All these suggest that IGF2BP1 synergizes with ETV6::RUNX1 to drive leukemogenesis in this subtype of B-ALL

Possible Homo sapiens genes, matched automatically to the figure's text: IGF2BP1, PIK3CA, PIK3CB, PIK3CD, PIK3CG, PIK3R3, PIK3R4, PIK3R5, PIK3R6, PIK3R1, PIK3R2, PDK1, PDPK1, AKT1, AKT2, AKT3, TNF
